Ifih1: innate immunity interactions
Curated in InnateDB. Organism: Mus musculus.

Complex of 45 interactors (physical association; Oasl1 dna, Irf7 dna, Fgl2 dna, Ccl5 dna, Edil3 dna, Hist1h2bb dna, Il10 dna, Rsad2 dna, Ccrn4l dna, Mx1 dna, Cd72 dna, Ifih1 dna, Cmpk2 dna, Zfp583 dna, Cbr2 dna, Oas3 dna, Mx2 dna, Gpr85 dna, Ifi27l2a dna, Bank1 dna, Olfr1230 dna, Oasl2 dna, Il27 dna, Stard6 dna, Ddx60 dna, Ddhd1 dna, Nusap1 dna, Nt5c3 dna, Rtp4 dna, Mrto4 dna, Cenpw dna, Htr2a dna, Siglec1 dna, Fbxo39 dna, Rad51 dna, Usp18 dna, Cdkn2c dna, Rdh14 dna, Plk1 dna, Ddx58 dna, Gm5129 dna, Dhx58 dna). chromatin immunoprecipitation assay, macrophage, bone marrow, PMID 22982991
Foxo3 interacts with Ifih1 (physical association; Ifih1 dna). chromatin immunoprecipitation assay, macrophage, bone marrow, PMID 22982991
Ifih1 interacts with Irf8 (physical association; Ifih1 dna). chromatin immunoprecipitation array, macrophage, ascites, PMID 21731497
Ifih1 interacts with Mavs (physical association). anti bait coimmunoprecipitation, fibroblast, ear, PMID 21703540
Ifih1 interacts with Tal1 (physical association; Ifih1 dna). chromatin immunoprecipitation assay, hematopoietic progenitor cell, hematopoietic cell line, PMID 19346495